MNXR120641: reaction in the MetaNetX namespace

Reaction: 2,4-Diacetamido-2,4,6-trideoxy-beta-L-gulose + phosphoenolpyruvate + H2O = 5,7-diacetamido-3,5,7,9-tetradeoxy-L-glycero-D-galacto-non-2-ulosonate + phosphate
Mass and charge balanced.
EC numbers: 2.5.1

The same reaction in each source database:
- MetaCyc RXN-17078: 2,4-diacetamido-2,4,6-trideoxy-beta-L-gulopyranose + phosphoenolpyruvate + H2O => 5,7-diacetamido-3,5,7,9-tetradeoxy-L-glycero-D-galacto-non-2-ulosonate + phosphate
- ModelSEED rxn45833: H2O + Phosphoenolpyruvate + 2,4-diacetamido-2,4,6-trideoxy-beta-L-gulopyranose = Phosphate + 5,7-diacetamido-3,5,7,9-tetradeoxy-L-glycero-D-galacto-non-2-ulosonate
